glycerol-3-phosphate cytidylyltransferase
Rhea reaction RHEA:13361

Enzyme classification: EC 2.7.7.39, glycerol-3-phosphate cytidylyltransferase
Equation: sn-glycerol 3-phosphate + CTP + H(+) = CDP-glycerol + diphosphate
Left side:
- sn-glycerol 3-phosphate [sn-glycerol 3-phosphate(2−)]: CHEBI:57597; formula C3H7O6P, charge -2; SMILES O=P([O-])([O-])OC[C@H](O)CO
- CTP [CTP(4−)]: CHEBI:37563; formula C9H12N3O14P3, charge -4; SMILES Nc1ccn([C@@H]2O[C@H](COP(=O)([O-])OP(=O)([O-])OP(=O)([O-])[O-])[C@@H](O)[C@H]2O)c(=O)n1
- H(+) [hydron]: CHEBI:15378; formula H, charge 1; SMILES [H+]
Right side:
- CDP-glycerol [(2R)-CDP-glycerol(2−)]: CHEBI:58311; formula C12H19N3O13P2, charge -2; SMILES Nc1ccn([C@@H]2O[C@H](COP(=O)([O-])OP(=O)([O-])OC[C@H](O)CO)[C@@H](O)[C@H]2O)c(=O)n1
- diphosphate [diphosphate(3−)]: CHEBI:33019; formula HO7P2, charge -3; SMILES O=P([O-])([O-])OP(=O)([O-])O
Reaction SMILES (left to right): O=P([O-])([O-])OC[C@H](O)CO.NC1=NC(=O)N([C@@H]2O[C@H](COP(=O)([O-])OP(=O)([O-])OP(=O)([O-])[O-])[C@@H](O)[C@H]2O)C=C1.[H+]>>NC1=NC(=O)N([C@@H]2O[C@H](COP(=O)([O-])OP(=O)([O-])OC[C@H](O)CO)[C@@H](O)[C@H]2O)C=C1.O=P([O-])([O-])OP(=O)([O-])O
Status: approved, chemically balanced.
Gene Ontology function: GO:0047348 glycerol-3-phosphate cytidylyltransferase activity
Cross-references: MetaCyc 2.7.7.39-RXN; KEGG R00856

Enzymes curated in Swiss-Prot (3 proteins, 3 organisms):
- Bacillus subtilis (strain 168): tagD, Glycerol-3-phosphate cytidylyltransferase (P27623; experimental; PMID:14506262, PMID:8393871)
- Staphylococcus aureus (strain NCTC 8325 / PS 47): tarD, Glycerol-3-phosphate cytidylyltransferase (Q2G2X2; experimental; PMID:12637027)
- Bacillus spizizenii (strain ATCC 23059 / NRRL B-14472 / W23) (Bacillus subtilis subsp. spizizenii): tarD, Glycerol-3-phosphate cytidylyltransferase (Q8RKI6; by similarity)

Literature: PMID:8393871, PMID:12637027, PMID:11487587, PMID:14506262
